Kyoto Encyclopedia of Genes and Genomes (KEGG) for the mismatch repair pathway
A subset of CB002 xanthine analogs bypass p53-signaling to restore a p53 transcriptome and target an S-phase cell cycle checkpoint in tumors with mutated-p53. Liz Hernandez Borrero, et al. eLife. 2021;10:e70429. PMC8321552, SF2_8

KEGG analysis of analog #4 differentially regulated genes was found to be enriched for the DNA replication pathway, adjp equal 5.05×10−3.

Text mining of the figure suggests these Homo sapiens genes: XPC, CETN2, XPA, E2F1, MYC, ATM, ATR, MCM2, FUS, PTEN, PERP, BID, MDM2, SIAH1, COP1, CASP3, MTOR, SSB, EXO1, PMS2, MSH2, MSH6, MLH1, MSH3, MLH3, PCNA, SMAD4, CDK2, CDK7, CDC7, BUB1, MYT1, BUB3, SMC3
Text mining of the figure suggests these Mus musculus genes: Xpc, Cetn2, Ddb1, Xpa, E2f1, Myc, ras, Atm, Atr, Mcm2, Fus, Pten, Perp, Bid, Mdm2, Cop1, Casp3, Mtor, mut1, Ssb, Exo1, Pms2, Msh2, Msh6, Mlh1, Msh3, Mlh3, Pcna, Mar1, Or4, Smad4, tp, Cdk2, tu, Cdk7, Cdc7, Bub1, Myt1, Bub3, Smc3, Rad21
